Organism: Homo sapiens
Source: DisGeNet, disease

Members (2):
1. LRRC51, TOMT

Category: DEAFNESS, AUTOSOMAL RECESSIVE 63